novel acetylcholine receptor chaperone
KEGG ortholog K26241
Symbol: NACHO, TMEM35A

[Genes in model organisms]
- Homo sapiens (human): TMEM35A
- Mus musculus (house mouse): Tmem35a
- Drosophila melanogaster (fruit fly): CG13920
- Rattus norvegicus (rat): Tmem35a
